Ligand: CADM2
Organism: Homo sapiens
Protein name: Cell adhesion molecule 2

Receptors in cell-cell communication lists:
- CADM1 (Cell adhesion molecule 1): listed by Cellinker (via LIANA), ConnectomeDB2025, NicheNet v2; PMID 30131958
- CADM3 (Cell adhesion molecule 3): listed by ConnectomeDB2025, NicheNet v2; PMID 30131958
- CADM4 (Cell adhesion molecule 4): listed by ConnectomeDB2025, NicheNet v2; PMID 30131958
- CADM2 (Cell adhesion molecule 2): listed by ConnectomeDB2025; PMID 30131958
- ITGB4 (Integrin beta-4): listed by NicheNet v1; predicted